# compound 4 [PMID: 24432870]
Type: synthetic organic

Targets:
p21 (RAC1) activated kinase 1 [PAK1] (inhibitor, inhibition; pKi 5.3-5.3; human; PMID 26191365, 24432870)
p21 (RAC1) activated kinase 2 [PAK2] (inhibitor, inhibition; pIC50 6.0; human; PMID 26191365)
p21 (RAC1) activated kinase 3 [PAK3] (inhibitor, inhibition; pIC50 5.0; human; PMID 26191365)
p21 (RAC1) activated kinase 4 [PAK4] (inhibitor, inhibition, family selective; pIC50 8.1; human; PMID 26191365)
p21 (RAC1) activated kinase 5 [PAK5] (inhibitor, inhibition, family selective; pIC50 7.4; human; PMID 26191365)
p21 (RAC1) activated kinase 6 [PAK6] (inhibitor, inhibition, family selective; pIC50 6.9; human; PMID 26191365)